Reaction: UDP + 1-O-[(E)-4-coumaroyl]-beta-D-glucose = UDP-alpha-D-glucose + (E)-4-coumarate
Mass and charge balanced.

The same reaction in each source database:
- KEGG: UDP-glucose + 4-Coumarate <=> UDP + p-Coumaroyl-D-glucose
- MetaCyc: UDP-alpha-D-glucose + 4-coumarate => 1-O-(4-coumaroyl)-beta-D-glucose + UDP
- Rhea: (E)-4-coumarate + UDP-alpha-D-glucose = 1-O-[(E)-4-coumaroyl]-beta-D-glucose + UDP
- ModelSEED: UDP-glucose + H+ + 4-Coumarate = UDP + p-Coumaroyl-D-glucose

Names: hydroxycinnamoyl glucosyltransferase; R08534; hydroxycinnamate 4-beta-glucosyltransferase
EC numbers: 2.4.1; 2.4.1.126 (hydroxycinnamate 4-beta-glucosyltransferase)
Source identifiers: KEGG R08534, MetaCyc RXN-22902, Rhea 57472, ModelSEED rxn12175
MetaNetX MNXR152534
